Olfr683 (MGI:MGI:3030517)
Organism: Mus musculus
Type: Gene Ontology causal activity model

Annotated activities:
- Or56a5 acts causally upstream of or within G protein-coupled receptor signaling pathway [PMID 14611657]
- Or56a5 acts causally upstream of or within sensory perception of smell [PMID 14611657]
- Or56a5 has olfactory receptor activity [PMID 14611657]
Other statements:
- Or56a5 (located in membrane) [PMID 14611657]